(2E,8Z,11Z,14Z,17Z,20Z,23Z)-hexacosaheptaenoyl-CoA (cpd40748) in ModelSEED biochemistry

formula C47H68N7O17P3S, charge -4; SMILES CC/C=C\C/C=C\C/C=C\C/C=C\C/C=C\C/C=C\CCCC/C=C/C(=O)SCCNC(=O)CCNC(=O)[C@H](O)C(C)(C)COP(=O)([O-])OP(=O)([O-])OC[C@H]1O[C@@H](n2cnc3c(N)ncnc32)[C@H](O)[C@@H]1OP(=O)([O-])[O-]; InChIKey ZMHVUCWDQCOLOQ-MPZIDFMYSA-J

Synonyms: (2E,8Z,11Z,14Z,17Z,20Z,23Z)-hexacosaheptaenoyl-coenzyme A(4-); 2trans,8cis,11cis,14cis,17cis,20cis,23cis-hexacosaheptaenoyl-CoA(4-); 3'-phosphonatoadenosine 5'-{3-[(3R)-4-({3-[(2-{[(2E,8Z,11Z,14Z,17Z,20Z,23Z)-hexacosa-2,8,11,14,17,20,23-heptaenoyl]sulfanyl}ethyl)amino]-3-oxopropyl}amino)-3-hydroxy-2,2-dimethyl-4-oxobutyl] diphosphate}

ChEBI 76493

Formed in:
- (3R)-hydroxy-(8Z,11Z,14Z,17Z,20Z,23Z)-hexacosahexaenoyl-CoA <=> H2O + (2E,8Z,11Z,14Z,17Z,20Z,23Z)-hexacosaheptaenoyl-CoA (rxn51015)
Consumed in:
- NADPH + H+ + (2E,8Z,11Z,14Z,17Z,20Z,23Z)-hexacosaheptaenoyl-CoA => NADP + (8Z,11Z,14Z,17Z,20Z,23Z)-hexacosahexaenoyl-CoA (rxn51016)